Organism: Homo sapiens
Type: enzyme
Location: Nucleus
General function: Involved in DNA binding
Specific function: Ligand-activated transcription factor. Receptor that binds peroxisome proliferators such as hypolipidemic drugs and fatty acids. Has a preference for poly-unsaturated fatty acids, such as gamma-linoleic acid and eicosapentanoic acid. Once activated by a ligand, the receptor binds to promoter elements of target genes. Regulates the peroxisomal beta-oxidation pathway of fatty acids. Functions as transcription activator for the acyl-CoA oxidase gene. Decreases expression of NPC1L1 once activated by a ligand
Domains: Hormone_recep (PF00104), zf-C4 (PF00105)

## Associated metabolites
Palmityl-CoA; Heptadecanoyl CoA; Stearoyl-CoA; Eicosanoyl-CoA; Acetyl-CoA; Propionyl-CoA; Butyryl-CoA; Pentanoyl-CoA; Heptanoyl-CoA; Octanoyl-CoA; Nonanoyl-CoA; Decanoyl-CoA (n-C10:0CoA); Undecanoyl-CoA; Lauroyl-CoA; Tetracosanoyl-CoA; Crotonoyl-CoA; Glutaconyl-CoA; trans-2-Hexenoyl-CoA; (2E)-Octenoyl-CoA; (2E)-Decenoyl-CoA; (2E)-Tetradecenoyl-CoA; 3Z-dodecenoyl-CoA; (2E)-Dodecenoyl-CoA; Isobutyryl-CoA; 2-Methylhexanoyl-CoA; Isovaleryl-CoA; Pristanoyl-CoA; 2-Methylbutyryl-CoA; Acrylyl-CoA; (2E)-Hexadecenoyl-CoA; trans-Octadec-2-enoyl-CoA; Hexanoyl-CoA; Eicosapentaenoic acid (PMID 11552681, 10198642, 17632107, 9610365, 16507691); Treprostinil (PMID 16239641); Sulindac (PMID 10555149, 14506281, 16091736, 16418176, 17409426); Bezafibrate (PMID 16168052)

## Gene Ontology
Component: nucleus; intracellular membrane-bounded organelle; membrane-bounded organelle; organelle
Function: signal transducer activity; nucleic acid binding; dna binding; cation binding; receptor activity; sequence-specific dna binding; ligand-dependent nuclear receptor activity; steroid hormone receptor activity; sequence-specific dna binding transcription factor activity; molecular transducer activity; zinc ion binding; transition metal ion binding; binding; ion binding; metal ion binding
Process: biological regulation; regulation of biological process; regulation of metabolic process; regulation of macromolecule metabolic process; regulation of gene expression; regulation of transcription; regulation of transcription, dna-dependent

## References
PMID 14574404, PMID 14702039, PMID 15489334, PMID 18619963, PMID 19622862, PMID 19116277, PMID 1333051, PMID 10851270, PMID 15604518, PMID 10198642, PMID 10809235, PMID 16931011, PMID 16405912, PMID 16387648, PMID 17560785, PMID 18722772, PMID 19464171

Protein: Peroxisome proliferator-activated receptor delta (gene PPARD, UniProt Q03181, HMDBP02359, locus 6p21.2); also called NUC1, NUCI, Nuclear hormone receptor 1, Nuclear receptor subfamily 1 group C member 2, PPAR-beta, PPAR-delta, Peroxisome proliferator-activated receptor beta